RHEA:56000: mannosyl-oligosaccharide alpha-1,3-glucosidase

Enzyme classification: EC 3.2.1.207, mannosyl-oligosaccharide alpha-1,3-glucosidase
Equation: N(4)-(alpha-D-Glc-(1->3)-alpha-D-Man-(1->2)-alpha-D-Man-(1->2)-alpha-D-Man-(1->3)-[alpha-D-Man-(1->2)-alpha-D-Man-(1->3)-[alpha-D-Man-(1->2)-alpha-D-Man-(1->6)]-alpha-D-Man-(1->6)]-beta-D-Man-(1->4)-beta-D-GlcNAc-(1->4)-beta-D-GlcNAc)-L-asparaginyl-[protein] + H2O = N(4)-(alpha-D-Man-(1->2)-alpha-D-Man-(1->2)-alpha-D-Man-(1->3)-[alpha-D-Man-(1->2)-alpha-D-Man-(1->3)-[alpha-D-Man-(1->2)-alpha-D-Man-(1->6)]-alpha-D-Man-(1->6)]-beta-D-Man-(1->4)-beta-D-GlcNAc-(1->4)-beta-D-GlcNAc)-L-asparaginyl-[protein] (N-glucan mannose isomer 9A1,2,3B1,2,3) + beta-D-glucose
Left side:
- N(4)-(alpha-D-Glc-(1->3)-alpha-D-Man-(1->2)-alpha-D-Man-(1->2)-alpha-D-Man-(1->3)-[alpha-D-Man-(1->2)-alpha-D-Man-(1->3)-[alpha-D-Man-(1->2)-alpha-D-Man-(1->6)]-alpha-D-Man-(1->6)]-beta-D-Man-(1->4)-beta-D-GlcNAc-(1->4)-beta-D-GlcNAc)-L-asparaginyl-[protein]: GENERIC:14357; reactive part N(4)-(alpha-D-Glc-(1->3)-alpha-D-Man-(1->2)-alpha-D-Man-(1->2)-alpha-D-Man-(1->3)-[alpha-D-Man-(1->2)-alpha-D-Man-(1->3)-[alpha-D-Man-(1->2)-alpha-D-Man-(1->6)]-alpha-D-Man-(1->6)]-beta-D-Man-(1->4)-beta-D-GlcNAc-(1->4)-beta-D-GlcNAc)-L-Asn residue (CHEBI:59080)
- H2O [water]: CHEBI:15377; formula H2O, charge 0; SMILES O
Right side:
- N(4)-(alpha-D-Man-(1->2)-alpha-D-Man-(1->2)-alpha-D-Man-(1->3)-[alpha-D-Man-(1->2)-alpha-D-Man-(1->3)-[alpha-D-Man-(1->2)-alpha-D-Man-(1->6)]-alpha-D-Man-(1->6)]-beta-D-Man-(1->4)-beta-D-GlcNAc-(1->4)-beta-D-GlcNAc)-L-asparaginyl-[protein] (N-glucan mannose isomer 9A1,2,3B1,2,3): GENERIC:14356; reactive part an N(4)-[alpha-D-Man-(1->2)-alpha-D-Man-(1->2)-alpha-D-Man-(1->3)-[alpha-D-Man-(1->2)-alpha-D-Man-(1->3)-[alpha-D-Man-(1->2)-alpha-D-Man-(1->6)]-alpha-D-Man-(1->6)]-beta-D-Man-(1->4)-beta-D-GlcNAc-(1->4)-beta-D-GlcNAc]-L-Asn residue (CHEBI:139493)
- beta-D-glucose [β-D-glucose]: CHEBI:15903; formula C6H12O6, charge 0; SMILES OC[C@H]1O[C@@H](O)[C@H](O)[C@@H](O)[C@@H]1O
Reaction SMILES (left to right): *N[C@@H](CC(=O)N[C@@H]1O[C@H](CO)[C@@H](O[C@@H]2O[C@H](CO)[C@@H](O[C@@H]3O[C@H](CO[C@H]4O[C@H](CO[C@H]5O[C@H](CO)[C@@H](O)[C@H](O)[C@@H]5O[C@H]5O[C@H](CO)[C@@H](O)[C@H](O)[C@@H]5O)[C@@H](O)[C@H](O[C@H]5O[C@H](CO)[C@@H](O)[C@H](O)[C@@H]5O[C@H]5O[C@H](CO)[C@@H](O)[C@H](O)[C@@H]5O)[C@@H]4O)[C@@H](O)[C@H](O[C@H]4O[C@H](CO)[C@@H](O)[C@H](O)[C@@H]4O[C@H]4O[C@H](CO)[C@@H](O)[C@H](O)[C@@H]4O[C@H]4O[C@H](CO)[C@@H](O)[C@H](O[C@H]5O[C@H](CO)[C@@H](O)[C@H](O)[C@H]5O)[C@@H]4O)[C@@H]3O)[C@H](O)[C@H]2NC(C)=O)[C@H](O)[C@H]1NC(C)=O)C(*)=O.[H]O[H]>>*N[C@@H](CC(=O)N[C@@H]1O[C@H](CO)[C@@H](O[C@@H]2O[C@H](CO)[C@@H](O[C@@H]3O[C@H](CO[C@H]4O[C@H](CO[C@H]5O[C@H](CO)[C@@H](O)[C@H](O)[C@@H]5O[C@H]5O[C@H](CO)[C@@H](O)[C@H](O)[C@@H]5O)[C@@H](O)[C@H](O[C@H]5O[C@H](CO)[C@@H](O)[C@H](O)[C@@H]5O[C@H]5O[C@H](CO)[C@@H](O)[C@H](O)[C@@H]5O)[C@@H]4O)[C@@H](O)[C@H](O[C@H]4O[C@H](CO)[C@@H](O)[C@H](O)[C@@H]4O[C@H]4O[C@H](CO)[C@@H](O)[C@H](O)[C@@H]4O[C@H]4O[C@H](CO)[C@@H](O)[C@H](O)[C@@H]4O)[C@@H]3O)[C@H](O)[C@H]2NC(C)=O)[C@H](O)[C@H]1NC(C)=O)C(*)=O.OC[C@H]1O[C@@H](O)[C@H](O)[C@@H](O)[C@@H]1O
Status: approved, chemically balanced.
Gene Ontology function: GO:0106407 Glc2Man9GlcNAc2 oligosaccharide glucosidase activity
Cross-references: MetaCyc RXN-18908; KEGG R05981

Enzymes curated in Swiss-Prot (8 proteins, 8 organisms):
- Homo sapiens (Human): GANAB, Neutral alpha-glucosidase AB (Q14697; experimental; PMID:10929008)
- Mus musculus (Mouse): Ganab, Neutral alpha-glucosidase AB (Q8BHN3; experimental; PMID:27462106)
- Schizosaccharomyces pombe (strain 972 / ATCC 24843) (Fission yeast): gls2, Glucosidase 2 subunit alpha (Q9US55; experimental; PMID:9774332, PMID:9813085)
- Dictyostelium discoideum (Social amoeba): modA, Neutral alpha-glucosidase AB (Q94502)
- Macaca fascicularis (Crab-eating macaque) (Cynomolgus monkey): GANAB, Neutral alpha-glucosidase AB (Q4R4N7; by similarity)
- Oryza sativa subsp. japonica (Rice): Os03g0216600, Probable glucan 1,3-alpha-glucosidase (B9F676; by similarity)
- Saccharomyces cerevisiae (strain ATCC 204508 / S288c) (Baker's yeast): ROT2, Glucosidase 2 subunit alpha (P38138; curator inference; PMID:16373354, PMID:8910335)
- Sus scrofa (Pig): GANAB, Neutral alpha-glucosidase AB (P79403; by similarity)

Literature: PMID:11162524, PMID:17933909, PMID:16373354, PMID:8910335
